Protein: FYN (FYN proto-oncogene, Src family tyrosine kinase)
Species: Homo sapiens
Database: PhosphoSitePlus regulatory sites
Protein type: EC 2.7.10.2; KINASE; Kinase, protein; Oncoprotein; Protein kinase, TK; Protein kinase, tyrosine (non-receptor)
UniProt: P06241

Modified sites with a known effect (6):
- S21 phosphorylation: LTEERDGsLNQSSGY | function: intracellular localization; phosphorylation; enzymatic activity, induced | process: cell motility, altered | PMID 20658524
- Y185 phosphorylation: SETTKGAySLSIRDW | domain SH2 | function: molecular association, regulation; enzymatic activity, induced | note: autophosphorylation reduces its ability to bind to ESDN/DCBLD2;  reduces SH2-dependent binding interactions | PMID 27001024
- Y213 phosphorylation: RKLDNGGyYITTRAQ | domain SH2 | function: molecular association, regulation; intracellular localization; enzymatic activity, induced | process: apoptosis, inhibited | protein binding: Exportin-1 (induced) | PMID 21097520; 27001024
- Y214 phosphorylation: KLDNGGYyITTRAQF | domain SH2 | function: activity, induced; molecular association, regulation; protein conformation; enzymatic activity, induced | note: autophosphorylation reduces its ability to bind to ESDN/DCBLD2; hyper-active conformation of Fyn ;  reduces SH2-dependent binding interactions | PMID 17389760; 27001024
- Y420 phosphorylation: RLIEDNEyTARQGAK | domain PK_Tyr_Ser-Thr | function: molecular association, regulation | process: carcinogenesis, induced; DNA repair, induced | protein binding: STEP (induced) | PMID 11983687; 29989005
- Y531 phosphorylation: FTATEPQyQPGENL_ | function: activity, induced; intracellular localization; enzymatic activity, inhibited; protein conformation; phosphorylation | process: cell growth, altered | note: Localization of Fyn is modulated by PDEF in cells expressing wild-FES (WT6-8 cells) , but not in cells with inactive FES (KE5-15). | PMID 1533589; 15713745; 17389760; 1985196
